marmesin synthase
KEGG ortholog K25522
Symbol: CYP76F112
EC: 1.14.14.66

## Reactions catalysed
* Demethylsuberosin + [Reduced NADPH---hemoprotein reductase] + Oxygen <=> Marmesin + [Oxidized NADPH---hemoprotein reductase] + H2O (R08997)

## Pathways
* Biosynthesis of various plant secondary metabolites (map00999)
* Biosynthesis of secondary metabolites (map01110)

## Functional classification
* KEGG Orthology (KO) > Brite Hierarchies > Protein families: metabolism > Cytochrome P450
* Enzymes > 1. Oxidoreductases > 1.14  Acting on paired donors, with incorporation or reduction of molecular oxygen > 1.14.14  With reduced flavin or flavoprotein as one donor, and incorporation of one atom of oxygen into the other donor > 1.14.14.66  marmesin synthase
* Cytochrome P450 > Cytochrome P450, plant type > CYP76 family

## References
* Villard C et al. A new P450 involved in the furanocoumarin pathway underlies a recent case of convergent evolution. New Phytol 231:1923-1939 (2021) doi:10.1111/nph.17458
